Simplified MK2 signaling pathway leading to inflammation and cytoskeletal remodeling
MK2 deficiency decreases mortality in male mice during the inflammatory phase after myocardial infarction. Joëlle Trépanier, et al. Physiol Rep. 2025 Sep;13(18). PMC12447013, F1

Simplified MK2 signaling pathway leading to inflammation and cytoskeletal remodeling. MK2 is part of a classical MAPK pathway, which is a cascade structured in a three‐step phosphorylation of a MAP3K, a MAP2K, and a MAPK following an extracellular stimuli or stress (Arthur & Ley, 2013; Coulombe & Meloche, 2007; Dingar, Benoit, et al., 2010; Kim & Choi, 2010; Moens et al., 2013). MK2 is activated by its upstream MAPKs p38α or p38β through the phosphorylation of Thr222 and Ser272 (Cross et al., 2009; Fiore et al., 2016; Menon et al., 2017; Risco & Cuenda, 2012). MK2 then phosphorylates its multiple downstream targets, resulting in various cell responses. Phosphorylation of TTP, AUF1, and HuR leads to the stabilization of the transcripts coding for pro‐inflammatory cytokines such as IL‐6, IL‐1β, and TNF‐α (Khabar, 2017; Soni, Anand, & Padwad, 2019). Phosphorylation of HSP27/25 inhibits its ability to bind and destabilize actin filaments, allowing cytoskeletal remodeling involved in cell division and migration (Fiore et al., 2016; Gurgis et al., 2014; Soni, Anand, & Padwad, 2019; Tanaka et al., 2018). Other MK2 targets are known, but are not shown in this figure
